Curated chemical-gene interactions, Comparative Toxicogenomics Database
Organism: Rattus norvegicus

The compound results in decreased expression of protein:
- Ache, Nos1 (PMID 19460394)

The compound results in decreased activity of protein:
- Alad (PMID 12084615)

The compound results in increased activity of protein:
- Cat (PMID 12084615)

Interactions in context:
- monoisoamyl-2,3-dimercaptosuccinate inhibits the reaction [the compound results in decreased activity of ALAD protein] (PMID 12084615)
- Thioctic Acid inhibits the reaction [the compound results in decreased activity of ALAD protein] (PMID 21783994)

Effects on cell and tissue processes:
- the compound results in increased response to oxidative stress, in Liver (PMID 21783994)
- the compound results in increased response to oxidative stress, in Kidney (PMID 21783994)
- Quercetin inhibits the reaction [the compound results in increased response to oxidative stress], in Kidney (PMID 21783994)
- Quercetin inhibits the reaction [the compound results in increased response to oxidative stress], in Liver (PMID 21783994)

Compound: gallium arsenide (MeSH C043055)
